MNXR159520: reaction in the MetaNetX namespace

Reaction: NADH + CO2 + methylmalonate = (S)-2-methyl-3-oxopropanoate + NAD(+)
Not balanced or not checked.
Compounds:
- NADH (MNXM10; chebi:57945), C21H27N7O14P2, charge -2, SMILES NC(=O)C1=CN([C@@H]2O[C@H](COP(=O)([O-])OP(=O)([O-])OC[C@H]3O[C@@H](N4C=NC5=C4N=CN=C5N)[C@H](O)[C@@H]3O)[C@@H](O)[C@H]2O)C=CC1
- CO2 (MNXM13; chebi:16526), CO2, charge 0, SMILES O=C=O
- methylmalonate (MNXM1572; chebi:17453), C4H4O4, charge -2, SMILES CC(C(=O)[O-])C(=O)[O-]
- (S)-2-methyl-3-oxopropanoate (MNXM1105058; chebi:62413), C4H5O3, charge -1, SMILES C[C@@H](C=O)C(=O)[O-]
- NAD(+) (MNXM8; chebi:57540), C21H26N7O14P2, charge -1, SMILES NC(=O)C1=CC=C[N+]([C@@H]2O[C@H](COP(=O)([O-])OP(=O)([O-])OC[C@H]3O[C@@H](N4C=NC5=C4N=CN=C5N)[C@H](O)[C@@H]3O)[C@@H](O)[C@H]2O)=C1

The same reaction in each source database:
- BiGG MADH: CO2 CO2 + Nicotinamide adenine dinucleotide - reduced + Methylmalonate C4H4O4 = Nicotinamide adenine dinucleotide + (S)-Methylmalonate semialdehyde
